dimethylsulfoniopropanoate degradation III (demethylation) (MetaCyc pathway; reactions matched in BKMS-react)

1. S,S-dimethyl-beta-propiothetin + tetrahydrofolate = 3-(methylsulfanyl)propanoate + 5-methyltetrahydrofolate
   enzyme: dimethylsulfoniopropionate demethylase (EC 2.1.1.269)
   note: natural substrates
   ids: MetaCyc RXN-9736; BRENDA BR49172
Gene names in square brackets are Swiss-Prot proteins with that EC number.